CDH7
Organism: Homo sapiens
Protein name: Cadherin-7

Receptors in cell-cell communication lists:
- CDH7 (Cadherin-7): listed by CellPhoneDB v5; Adhesion by Cadherin; adhesion-adhesion